# C1c-C5a:*-*:C1a+C6a+O1a-C1a+C1c+O5a; C6a-C1c:O6a+*-*+N1b:C1c+O6a-C5a+O1a
KEGG reaction class RC03469 (atom-type changes at the reaction centre, the different atoms and the matched atoms)

Substrate-product pairs:
- Lactate / Protein Nomega-(1-hydroxy-2-oxopropyl)-L-arginine
- Lactate / Protein N6-(1-hydroxy-2-oxopropyl)-L-lysine

Reactions:
- Protein Nomega-(1-hydroxy-2-oxopropyl)-L-arginine + H2O <=> Protein-L-arginine + Lactate (R11562)
- Protein N6-(1-hydroxy-2-oxopropyl)-L-lysine + H2O <=> Protein lysine + Lactate (R11563)
